EC 1.1.1.25: shikimate dehydrogenase (NADP+) (BRENDA) (part 1 of 6)
Reaction: shikimate + NADP+ = 3-dehydroshikimate + NADPH + H+
Class: Oxidoreductases > Acting on the CH-OH group of donors > With NAD+ or NADP+ as acceptor
Synonyms: 3-dehydroquinate dehydratase/shikimate dehydrogenase, 5-dehydroshikimate reductase, 5-dehydroshikimic reductase, ael1, Af2327, AroE, bifunctional dehydroquinate dehydratase-shikimate dehydrogenase, bifunctional DHQD-SDH/QDH, cgR_0495, cgR_1677, ChlreSDH, CsDQD/SDH, dehydroquinate dehydratase-shikimate dehydrogenase, dehydroquinate dehydratase/shikimate dehydrogenase, dehydroshikimic reductase, DHD/SHD, DHQ-SDH, DHQD-SDH, DHS reductase, DQD/SDH, EcDQD, EcDQD/SDH, EcDQD/SDH1, EcDQD/SDH2, EcDQD/SDH3, EcoSDH, EcSDH, EMB3004, HI0607, HpSDH, More, MtbSD, MtbSDH, NAD+-dependent enzyme quinate/shikimate dehydrogenase, NADP-dependent shikimate dehydrogenase, NADP-shikimate dehydrogenase, PgSDH, PhypaSDH, PintaSDH, Poptr1, Poptr5, PoptrSDH1, QDH/SDH, qsuD, quinate/shikimate dehydrogenase, RhobaSDH, rifI, SaSDH, SD, SDH, sdhL, SelmoSDH, ShDH, shikimate 5-dehydrogenase, shikimate dehydrogenase, shikimate oxidoreductase, shikimate:NADP oxidoreductase, shikimate:NADP+ 5-oxidoreductase, shikimate:NADP+ oxidoreductase, SKDH, TgSDH, tm0346, VvSDH1, VvSDH2, VvSDH3, VvSDH4, YdiB
KEGG pathways: Biosynthesis of secondary metabolites; Phenylalanine, tyrosine and tryptophan biosynthesis
MetaCyc pathways: chorismate biosynthesis from 3-dehydroquinate; gallate biosynthesis; quinate degradation II; shikimate degradation II
BRENDA pathways: chorismate metabolism

Jacobson, J.W.; Hart, B.A.; Doy, C.H.; Giles, N.H. Purification and stability of the multienzyme complex encoded in the arom gene cluster of Neurospora crassa (1972), Biochim. Biophys. Acta, 289, 1-12.
Organisms: Neurospora crassa
Protein: multienzyme complex
Natural substrates and products: shikimate + NADP+ -> 3-dehydroshikimate + NADPH + H+
Purification: multienzyme complex

Polley, L.D. Purification and characterization of 3-dehydroquinate hydrolase and shikmate oxidoreductase. Evidence for a bifunctional enzyme (1978), Biochim. Biophys. Acta, 526, 259-266.
Organisms: Physcomitrium patens
Protein: enzyme complex of EC 4.2.1.10 and EC 1.1.1.25
Natural substrates and products: shikimate + NADP+ -> 3-dehydroshikimate + NADPH + H+
Molecular weight: 48000 Da (gel filtration)
Temperature optimum: 35 °C (assay at)
Purification: enzyme complex of EC 4.2.1.10 and EC 1.1.1.25

Chaudhuri, S.; Coggins, J.R. The purification of shikimate dehydrogenase from Escherichia coli (1985), Biochem. J., 226, 217-223.
Organisms: Escherichia coli
Natural substrates and products: shikimate + NADP+ -> 3-dehydroshikimate + NADPH + H+
Cofactors: NADP+; NADPH
Specific activity: 1100 µmol/min/mg
Subunits: monomer (1 * 32000, SDS-PAGE)
Molecular weight: 32000 Da (gel filtration, SDS-PAGE)
Storage: -20°C, 50% glycerol, 1 mM benzamidine, 0.4 mM dithiothreitol
Purification: partial

Lourenco, E.J.; Neves, V.A. Partial purification and some properties of shikimate dehydrogenase from tomatoes (1984), Phytochemistry, 23, 497-499.
Organisms: Solanum lycopersicum
Protein: tomato
Natural substrates and products: shikimate + NADP+ -> 3-dehydroshikimate + NADPH + H+
Cofactors: no activity with NAD+; NADP+ (specific for); NADPH (specific for)
Metals and ions: no requirement for divalent ions
Inhibitors (-): Borate; Cu2+; Hg2+; N-ethylmaleimide; NH4+; p-chloromercuribenzoate; protocatechuic acid; Zn2+
KM: 0.01 mM for NADP+; 0.038 mM for shikimate
Specific activity: 0.28 µmol/min/mg
Source tissue: fruit
Molecular weight: 73000 Da (gel filtration)
pH optimum: 9.1
pH range: 6-11 (no activity below and above)
Thermal stability: 50 °C (5 min, 85% loss of activity)

Koshiba, T. Purification of two forms of the associated 3-dehydroquinate hydro-lyase and shikimate:NADP+ oxidoreductase in Phaseolus mungo seedlings (1978), Biochim. Biophys. Acta, 522, 10-18.
Organisms: Vigna mungo
Natural substrates and products: shikimate + NADP+ -> 3-dehydroshikimate + NADPH + H+
Inhibitors (-): 3,5-Dihydroxybenzoate (moderate); p-chloromercuribenzoate; p-hydroxymercuribenzoate (moderate); protocatechuic acid (moderate)
KM: 0.025 mM for NADP+; 0.22 mM for shikimate (2 KM-values); 0.91 mM for shikimate (2 KM-values)
Specific activity: 167 µmol/min/mg
Source tissue: seedling
Molecular weight: 57000 Da (disc gel electrophoresis)
pH optimum: 10
Temperature optimum: 25 °C (assay at)

Sanderson, G.W. 5-Dehydroshikimate reductase in the tea plant (Camellia sinensis L.). Properties and distribution (1966), Biochem. J., 98, 248-252.
Organisms: Camellia sinensis
Protein: tea plant
Natural substrates and products: shikimate + NADP+ -> 3-dehydroshikimate + NADPH + H+
Cofactors: NADP+ (specific for); NADPH (specific for)
Inhibitors (-): arsenite; iodoacetate; p-chloromercuribenzoate
KM: 0.032 mM for NADP+; 0.43 mM for shikimate
Source tissue: shoot
pH optimum: 7.7 (Tris-HCl acid buffer); 10.1 (glycine-sodium hydroxide buffer)
Temperature optimum: 22 °C (assay at)

Higuchi, T.; Shimada, M. Changes in activity of shikimate:NADP oxidoreductase in relation to lignification of bamboo (1967), Plant Cell Physiol., 8, 61-69.
Organisms: Bambusa sp.
Protein: bamboo
Natural substrates and products: shikimate + NADP+ -> 3-dehydroshikimate + NADPH + H+
Source tissue: shoot

Balinsky, D.; Davies, D.D. Aromatic biosynthesis in higher plants I. Preparation and properties of dehydroshikimic reductase (1961), Biochem. J., 80, 292-296.
Organisms: Pisum sativum
Protein: pea
Natural substrates and products: 3-dehydroshikimate + NADPH <=> ? (enzyme of shikimic acid biosynthesis); 3-dehydroshikimate + NADPH <=> ? (pathway of biosynthesis of aromatic amino acids); shikimate + NADP+ <=> 3-dehydroshikimate + NADPH + H+
Cofactors: no activity with NAD+; NADP+; NADPH
Metals and ions: no metal ion requirement
Inhibitors (-): iodoacetate (slight); p-chloromercuribenzoate
KM: 0.007 mM for NADP+; 0.19-0.28 mM for shikimate
Source tissue: epicotyl (etiolated)
Molecular weight: 57000 Da
pH optimum: 10
pH range: 8.5-10.5 (pH 8.5: about 50% of activity maximum, pH 10.5: about 90% of activity maximum)

Lemos Silva, G.M.; Lourenco, E.J.; Neves, V.A. Inhibition of shikimate dehydrogenase from heart-of-palm (Euterpe oleracea Mart.) (1985), J. Food Biochem., 9, 105-116.
Organisms: Euterpe oleracea
Natural substrates and products: shikimate + NADP+ -> 3-dehydroshikimate + NADPH + H+
Inhibitors (-): CdSO4; CuSO4; Hg2+; Metal ions; p-chloromercuribenzoate; protocatechuic acid; ZnCl2
Molecular weight: 50000 Da (gel filtration)

Yaniv, H.; Gilvarg, C. Aromatic biosynthesis. XIV. 5-dehydroshikimic reductase (1955), J. Biol. Chem., 213, 787-795.
Organisms: Escherichia coli
Natural substrates and products: shikimate + NADP+ -> 3-dehydroshikimate + NADPH + H+
Cofactors: NADP+ (specific for); NADPH (specific for)
pH optimum: 8.5
Purification: partial

Maclean, J.; Campbell, S.A.; Pollock, K.; Chackrewarthy, S.; Coggins, J.R.; Lapthorn, A.J. Crystallization and preliminary X-ray analysis of shikimate dehydrogenase from Escherichia coli (2000), Acta Crystallogr. Sect. D, 56, 512-515.
Organisms: Escherichia coli
Natural substrates and products: shikimate + NADP+ -> 3-dehydroshikimate + NADPH + H+
Cofactors: NADP+; NADPH
Subunits: monomer (1 * 29400, mass spectrometry and gel filtration); monomer (1 * 29414, mass spectrometry); structure analysis, dynamic light scattering measurements
Molecular weight: 29400 Da (mass spectometry and calculation from DNA sequence); 29410 Da (mass spectrometry); 29414 Da (1 * 29414, mass spectrometry)
Storage: -20°C, Tris-HCl, pH 7.5, 0.4 mM DTT, 50% glycerol, long-term
Crystal structure: purified recombinant enzyme, 20 mg/ml in 10 mM Tris-HCl, pH 7.6, 0.4 mM DTT, and 2.5 mM NADPH, 20°C, sitting-drop vapour-diffusion method, reservoir solution contains 1.65 M ammonium sulfate, 100 mM cacodylate buffer, pH 5.8, 1.5 ml of protein solution is mixed with an equal volume of reservoir solution, 10-12 days, cryoprotection with 20% v/v glycerol, X-ray diffraction structure determination and analysis at 2.3 A resolution
Cloning: gene aroE, overexpression in the aroE auxotrophic mutant strain AB2834; overexpression in Escherichia coli K12
Purification: recombinant enzyme from aroE auxotrophic mutant strain AB2834 by ammonium sulfate fractionation, anion exchange chromatography, ultrafiltration, and gel filtration

Lourenco, E.J.; Silva, G.M.L.; Neves, V.A. Purification and properties of shikimate dehydrogenase from cucumber (Cucumis sativus L.). (1991), J. Agric. Food Chem., 39, 458-462.
Organisms: Cucumis sativus
Natural substrates and products: shikimate + NADP+ -> 3-dehydroshikimate + NADPH + H+
Inhibitors (-): Cd2+ (500 nM); HgCl2 (complete inhibition at concentration 0.05 mM); p-chloromercuribenzoate (biphasic inhibition: first rapid inhibition leading to loss of 70% activity, then within 5 min loss of the remaining 30% activity, inhibition can be partially hindered by thiols and chloride); protocatechuic acid; Zn2+ (0.005 mM)
KM: 0.01 mM for NADP+; 0.05 mM for shikimic acid (NADP+)
Specific activity: 3.5 µmol/min/mg (crude extract); 25.4 µmol/min/mg (purified enzyme)
Molecular weight: 45000 Da (gel filtration, 2 different isoenzymes with molecular weight about 45000 Da)
pH optimum: 8.7
Temperature optimum: 50 °C
Temperature range: 20-55 °C
Thermal stability: 60 °C (complete inactivation after 10 min, at 50-55°C biphasic, inactivation can be minimized with bound substrate to about 60%)
Stability: stable in crude extract

Diaz, J.; Merino, F. Shikimate dehydrogenase from pepper (Capsicum annuum) seedlings. Purification and properties (1997), Physiol. Plant., 100, 147-152.
Organisms: Capsicum annuum
Natural substrates and products: 3-dehydroshikimate + NADPH <=> shikimate + NADP+; shikimate + NADP+ -> 3-dehydroshikimate + NADPH + H+
Activators (+): Ca2+; Mg2+; Mn2+; NH4+
Inhibitors (-): 2,4-Dichlorophenoxyacetic acid; Cu2+; guaiacol; protocatechuic acid (competitive inhibition); Zn2+
KM: 0.017 mM for NADP+; 0.087 mM for shikimic acid (NADP+)
Molecular weight: 67000 Da (gel filtration, 4 different isoenzymes)
pH optimum: 10.5
pH range: 6-10
Temperature optimum: 50 °C
pH stability: 6-10 (stable for 45 min)
Thermal stability: 40 °C (at temperatures higher than 40°C the enzyme is quickly inactivated)
Purification: separation of isoenzymes by regaining the protein from PA-gel slices

Lim, S.; Schroder, I.; Monbouquette, H.G. A thermostable shikimate 5-dehydrogenase from the archaeon Archaeoglobus fulgidus (2004), FEMS Microbiol. Lett., 238, 101-106.
Organisms: Archaeoglobus fulgidus
Protein: recombinant enzyme expressed in Escherichia coli
Substrates and products: 3-dehydroshikimate + NADPH <=> shikimate + NADP+ (NADH may substitute for NADPH); shikimate + NAD+ <=> 3-dehydroshikimate + NADH + H+; shikimate + NADP+ <=> 3-dehydroshikimate + NADPH + H+
Cofactors: NADP+; NADPH
KM: 0.17 mM for shikimate (87°C, pH 7.3); 0.19 mM for NADP+ (87°C, pH 7.3); 11.4 mM for NAD+ (87°C, pH 7.3)
Specific activity: 732 µmol/min/mg (87°C, pH 7.3, cosubstrate NADP+); 1479 µmol/min/mg (87°C, pH 7.3, cosubstrate NAD+)
Subunits: dimer (2 * 32000, SDS-PAGE, 2 * 29140, deduced from gene sequence)
Molecular weight: 29140 Da (2 * 32000, SDS-PAGE, 2 * 29140, deduced from gene sequence); 32000 Da (2 * 32000, SDS-PAGE, 2 * 29140, deduced from gene sequence); 58000 Da (gel filtration)
pH range: 7-7.5
Temperature optimum: 87 °C (assay at); 95 °C (and above)
Thermal stability: 60 °C (half-life about 15 days, no addition of salt); 60 °C (half-life about 47 days, presence of 1 M NaCl); 87 °C (half-life about 2 h, no addition of salt); 87 °C (half-life about 60 h, presence of 1 M NaCl); 100 °C (half-life about 2.1 h, presence of 1 M NaCl); 100 °C (half-life about 30 min, no addition of salt)

Ye, S.; Von Delft, F.; Brooun, A.; Knuth, M.W.; Swanson, R.V.; McRee, D.E. The crystal structure of shikimate dehydrogenase (AroE) reveals a unique NADPH binding mode (2003), J. Bacteriol., 185, 4144-4151.
Organisms: Haemophilus influenzae
Protein: aroE (P43876) (recombinant enzyme expressed in Escherichia coli; aroE (P43876): gene aroE; gene aroE)
Natural substrates and products: shikimate + NADP+ <=> 3-dehydroshikimate + NADPH + H+
Substrates and products: shikimate + NADP+ <=> 3-dehydroshikimate + NADPH + H+ (product: analysis of the 3-dehydroshikimate binding site)
Cofactors: NADP+; NADPH (binding site determinatiion and binding mode analysis, AroE contains a Rossmann fold NADPH binding domain)
Subunits: three-dimensional structure analysis of AroE
Crystal structure: catalytic domain with open twisted alpha/beta motif plus NADPH binding domain with typical Rossman fold; wild-type and selenomethionine-labeled enzyme, free and in complex with NADPH, sitting drop vapour diffusion method, 10 mg/m protein, with or without 5 mM NADPH, mixture in a ratio of 1:1 with crystallization solution containing 1.0 M sodium citrate, and 0.1 M 2-(cyclohexylamino)ethanesulfonic acid (CHES), pH 8.8, for the free enzyme, and 12% PEG 8000, 0.15 M calcium acetate, pH 7.8, and 0.1 M imidazole for the selenomethionine-labeled enzyme, 4°C, X-ray diffraction structure determination and analysis at 2.4 A and 1.95 A, respectively, structure modeling
Cloning: expression of wild-type and selenomethionine-labeled enzyme in Escherichia coli strain DL41
Names used: AroE

Magalhaes, M.L.; Pereira, C.P.; Basso, L.A.; Santos, D.S. Cloning and expression of functional shikimate dehydrogenase (EC 1.1.1.25) from Mycobacterium tuberculosis H37Rv (2002), Protein Expr. Purif., 26, 59-64.
Organisms: Mycobacterium tuberculosis, Mycobacterium tuberculosis H37Rv
Subunits: x * 27200, SDS-PAGE [Mycobacterium tuberculosis]
Molecular weight: 27200 Da (x * 27200, SDS-PAGE) [Mycobacterium tuberculosis]
Purification: recombinant enzyme expressed in Escherichia coli, formation of insoluble aggregates, solubilization by repeated freezing and thawing [Mycobacterium tuberculosis]

Padyana, A.K.; Burley, S.K. Crystal structure of shikimate 5-dehydrogenase (SDH) bound to NADP: insights into function and evolution (2003), Structure, 11, 1005-1013.
Organisms: Methanocaldococcus jannaschii
Protein: aroE (Q58484) (aroE (Q58484): gene aroE)
Natural substrates and products: shikimate + NADP+ <=> 3-dehydroshikimate + NADPH + H+
Cofactors: NADP+; NADPH
Subunits: x * 31691, recombinant AroE, mass spectrometry; the enzyme shows an alpha/beta sandwich with two distinct domains, responsible for binding substrate and the NADP cofactor, respectively, a phylogenetically conserved deep cleft on the protein surface corresponds to the enzyme active site, the structure reveals a topologically unique domain fold within the N-terminal segment of the polypeptide chain, which binds substrate and supports dimerization, homology modeling, overview
Molecular weight: 31690 Da (recombinant AroE, mass spectrometry); 31691 Da (x * 31691, recombinant AroE, mass spectrometry)
Crystal structure: in complex with NADP+, compact alpha/beta sandwich with two domains for binding substrate and cofactor, resp.; purified recombinant AroE bound to cofactor NADP+, hanging drop vapour diffusion method at 25°C, 10 mg/ml protein in 20 mM HEPES, pH 7.1, and 0.1 M KCl, is mixed with reservoir solution containing 20 mM HEPES, pH 7.1, 20% PEG 3350, and 0.2 M ammonium fluoride, cryoprotection with 15% glycerol, X-ray diffraction structure determination and analysis at 2.35 A resolution
Cloning: gene aroE, expression of GST-tagged SeMet-labeled enzyme in Escherichia coli strain BL21
Purification: recombinant GST-tagged SeMet-labeled enzyme from Escherichia coli strain BL21 by glutathione affinity and ion exchange chromatography, proteolytic removal of the GST-tag
Names used: SDH; shikimate 5-dehydrogenase

Schoepe, J.; Niefind, K.; Chatterjee, S.; Schomburg, D. Cloning, expression, purification and preliminary crystallographic characterization of a shikimate dehydrogenase from Corynebacterium glutamicum (2006), Acta Crystallogr. Sect. F, F62, 635-637.
Organisms: Corynebacterium glutamicum
Crystal structure: purified recombinant enzyme, sitting drop vapour diffusion method, 3.75 mg/ml protein in 50 mM Tris-HCl, pH 7.5, 0.5 M NaCl, 1 mM NaN3, and 20% v/v glycerol, the reservoir solution contains 0.1 M sodium acetate, pH 4.6, 0.2 M NaCl, and 20% v/v precipitant 2,4-methylenepentanediol, 0.002 ml of protein, reservoir and 0.002 mM NADH solutions are mixed at 20°C, about 5 months, formation of rod- and needle-shaped crystals, X-ray diffraction structure determination and analysis at 1.64 A resolution
Cloning: overexpression of His-tagged enzyme in Escherichia coli strain BL21(DE3)
Purification: recombinant His-tagged enzyme from Escherichia coli strain BL21(DE3)
Names used: SDH
Organism: strain ATCC 13032

Singh, S.A.; Christendat, D. Structure of Arabidopsis dehydroquinate dehydratase-shikimate dehydrogenase and implications for metabolic channeling in the shikimate pathway (2006), Biochemistry, 45, 10406.
Organisms: Arabidopsis thaliana
Protein: bifunctional enzyme
Reaction and mechanism: shikimate + NADP+ = 3-dehydroshikimate + NADPH + H+ (active site structure, reaction and kinetic mechanisms)
Natural substrates and products: 3-dehydroshikimate + NADPH <=> shikimate + NADP+; the bifunctional enzyme performs dehydroquinate dehydratase and shikimate dehydrogenase activities, metabolic channeling
Substrates and products: the bifunctional enzyme performs dehydroquinate dehydratase and shikimate dehydrogenase activities
Cofactors: NADP+; NADPH
KM: 0.017 mM for NADP+ (pH 7.5, 22°C, mutant K385A); 0.022 mM for NADP+ (pH 7.5, 22°C, mutant K385N/D423N); 0.053 mM for NADP+ (pH 7.5, 22°C, mutant K385N); 0.079 mM for NADP+ (pH 7.5, 22°C, mutant D423N); 0.114 mM for NADP+ (pH 7.5, 22°C, mutant S338A); 0.131 mM for shikimate (pH 7.5, 22°C, mutant K385N/D423N); 0.131 mM for NADP+ (pH 7.5, 22°C, wild-type DELTA88DHQ-SDH enzyme variant); 0.132 mM for NADP+ (pH 7.5, 22°C, mutant Y550F); 0.152 mM for NADP+ (pH 7.5, 22°C, mutant S336A); 0.157 mM for NADP+ (pH 7.5, 22°C, mutant Y550A); 0.263 mM for shikimate (pH 7.5, 22°C, mutant K385A); 0.47 mM for shikimate (pH 7.5, 22°C, mutant K385N); 0.555 mM for shikimate (pH 7.5, 22°C, mutant D423N); 0.685 mM for shikimate (pH 7.5, 22°C, wild-type DELTA88DHQ-SDH enzyme variant); 1.03 mM for shikimate (pH 7.5, 22°C, mutant Y550A); 1.06 mM for shikimate (pH 7.5, 22°C, mutant Y550F); 6.2 mM for shikimate (pH 7.5, 22°C, mutant S338A); 8.74 mM for shikimate (pH 7.5, 22°C, mutant S336A)
kcat: 0.008 s-1 for NADP+ (pH 7.5, 22°C, mutant K385A); 0.013 s-1 for shikimate (pH 7.5, 22°C, mutant K385A); 0.036 s-1 for NADP+ (pH 7.5, 22°C, mutant K385N/D423N); 0.043 s-1 for shikimate (pH 7.5, 22°C, mutant K385N/D423N); 0.063 s-1 for shikimate (pH 7.5, 22°C, mutant K385N); 0.066 s-1 for NADP+ (pH 7.5, 22°C, mutant K385N); 0.092 s-1 for NADP+ (pH 7.5, 22°C, mutant D423N); 0.121 s-1 for shikimate (pH 7.5, 22°C, mutant D423N); 1.86 s-1 for NADP+ (pH 7.5, 22°C, mutant Y550A); 2.1 s-1 for shikimate (pH 7.5, 22°C, mutant Y550A); 3.11 s-1 for NADP+ (pH 7.5, 22°C, mutant Y550F); 3.9 s-1 for shikimate (pH 7.5, 22°C, mutant Y550F); 11.2 s-1 for NADP+ (pH 7.5, 22°C, mutant S338A); 33.2 s-1 for shikimate (pH 7.5, 22°C, mutant S338A); 52.9 s-1 for NADP+ (pH 7.5, 22°C, mutant S336A); 140 s-1 for shikimate (pH 7.5, 22°C, mutant S336A); 399 s-1 for NADP+ (pH 7.5, 22°C, wild-type DELTA88DHQ-SDH enzyme variant); 428 s-1 for shikimate (pH 7.5, 22°C, wild-type DELTA88DHQ-SDH enzyme variant)
Variants: D423A (site-directed mutagenesis of enzyme variant DELTA88DHQ-SDH, inactive mutant); D423N (site-directed mutagenesis of enzyme variant DELTA88DHQ-SDH, highly reduced activity compared to the wild-type enzyme); K385A (site-directed mutagenesis of enzyme variant DELTA88DHQ-SDH, highly reduced activity compared to the wild-type enzyme); K385N (site-directed mutagenesis of enzyme variant DELTA88DHQ-SDH, highly reduced activity compared to the wild-type enzyme); K385N/D423N (site-directed mutagenesis of enzyme variant DELTA88DHQ-SDH, highly reduced activity compared to the wild-type enzyme); construction of deletion variant DELTA88DHQ-SDH, thermal denaturation analysis, overview; S336A (site-directed mutagenesis of enzyme variant DELTA88DHQ-SDH, reduced activity compared to the wild-type enzyme); S338A (site-directed mutagenesis of enzyme variant DELTA88DHQ-SDH, reduced activity compared to the wild-type enzyme); Y550A (site-directed mutagenesis of enzyme variant DELTA88DHQ-SDH, reduced activity compared to the wild-type enzyme); Y550F (site-directed mutagenesis of enzyme variant DELTA88DHQ-SDH, reduced activity compared to the wild-type enzyme)
pH optimum: 7.5 (assay at)
Temperature optimum: 22 °C (assay at)
Crystal structure: purified native and selenomethionine-labeled DELTA88DHQ-SDH complexed with shikimate, hanging drop vapour diffusion method, 10 mg/ml protein in 1 mM shikimate mixed with equal volume of reservoir solution containing 0.4 M potassium sodium tartrate tetrahydrate, 0.1 M tri-sodium dihydrate, pH 5.6, and 2.8 M ammonium sulfate, X-ray diffraction structure determination and analysi at 1.95-2.2 A resolution
Cloning: expression of C-terminally His-tagged wild-type and mutant enzymes in Escherichia coli strain BL21(DE3)
Names used: dehydroquinate dehydratase-shikimate dehydrogenase; DHQ-SDH; SDH; shikimate dehydrogenase

Adachi, O.; Ano, Y.; Toyama, H.; Matsushita, K. Purification and properties of NADP-dependent shikimate dehydrogenase from Gluconobacter oxydans IFO 3244 and its application to enzymatic shikimate production (2006), Biosci. Biotechnol. Biochem., 70, 2786-2789.
Organisms: Gluconobacter oxydans, Gluconobacter oxydans IFO 3244
Natural substrates and products: shikimate + NADP+ <=> 3-dehydroshikimate + NADPH + H+ [Gluconobacter oxydans, Gluconobacter oxydans IFO 3244]
Cofactors: NADP+ [Gluconobacter oxydans]; NADPH [Gluconobacter oxydans]
Source tissue: culture condition:quinate-grown cell [Gluconobacter oxydans]
Subunits: dimer (2 * 30000, native PAGE) [Gluconobacter oxydans]; monomer (1 * 30000, native PAGE) [Gluconobacter oxydans]
Molecular weight: 30000 Da (1 * 30000, native PAGE) [Gluconobacter oxydans]; 30000 Da (2 * 30000, native PAGE) [Gluconobacter oxydans]; 60000 Da (gel filtration and native PAGE) [Gluconobacter oxydans]
pH optimum: 7 (reduction of dehydroshikimate) [Gluconobacter oxydans]; 10 (oxidation of shikimate) [Gluconobacter oxydans]
Names used: NADP-dependent shikimate dehydrogenase [Gluconobacter oxydans]; SKDH [Gluconobacter oxydans]

Han, C.; Wang, L.; Yu, K.; Chen, L.; Hu, L.; Chen, K.; Jiang, H.; Shen, X. Biochemical characterization and inhibitor discovery of shikimate dehydrogenase from Helicobacter pylori (2006), FEBS J., 273, 4682-4692.
Organisms: Helicobacter pylori, Helicobacter pylori SS1
Protein: aroE (Q56S04) (gene aroE; gene aroE) [Helicobacter pylori, Helicobacter pylori SS1]
Natural substrates and products: 3-dehydroshikimate + NAD(P)H + H+ <=> shikimate + NAD(P)+ (fourth enzyme involved in the shikimate pathway) [Helicobacter pylori, Helicobacter pylori SS1]
Substrates and products: 3-dehydroshikimate + NAD(P)H + H+ <=> shikimate + NAD(P)+ [Helicobacter pylori, Helicobacter pylori SS1]; quinate + NADP+ <=> 3-dehydroquinate + NADPH + H+ [Helicobacter pylori, Helicobacter pylori SS1]; shikimate + NAD+ <=> 3-dehydroshikimate + NADH + H+ [Helicobacter pylori, Helicobacter pylori SS1]
Cofactors: NAD+ [Helicobacter pylori]; NADH [Helicobacter pylori]; NADP+ (preferred cofactor) [Helicobacter pylori]; NADPH (preferred cofactor) [Helicobacter pylori]
Inhibitors (-): 2-([2-([2-([2-(2,3-dimethylanilino)-2-oxoethyl]sulfanyl)-1,3-benzothiazol-6-yl]amino)2-oxoethyl]sulfanyl)-N-(2-naphthyl)acetamide (IC50: 0.0029 mM, competitive inhibition with respect to shikimate, noncompetitive to NADP+, potent antibacterial activity) [Helicobacter pylori]; 3-(2-naphthyloxy)-4-oxo-2-(trifluoromethyl)-4H-chromen-7-yl 3-chlorobenzoate (IC50: 0.0039 mM, noncompetitive inhibition with respect to shikimate, competitive to NADP+) [Helicobacter pylori]; butyl 2-([3-(2-naphthyloxy)4-oxo-2-(trifluoromethyl)4H-chromen-7-yl]oxy)propanoate (IC50: 0.0134 mM, noncompetitive inhibition with respect to shikimate, competitive to NADP+, potent antibacterial activity) [Helicobacter pylori]; curcumin (IC50: 0.0154 mM, noncompetitive inhibition with respect to shikimate and NADP+) [Helicobacter pylori]; maesaquinone diacetate (IC50: 0.0035 mM, noncompetitive inhibition with respect to shikimate and NADP+) [Helicobacter pylori]; antibacterial activity of inhibitors, overview [Helicobacter pylori]
IC50: 0.0029 mM for 2-([2-([2-([2-(2,3-dimethylanilino)-2-oxoethyl]sulfanyl)-1,3-benzothiazol-6-yl]amino)2-oxoethyl]sulfanyl)-N-(2-naphthyl)acetamide (IC50: 0.0029 mM, competitive inhibition with respect to shikimate, noncompetitive to NADP+, potent antibacterial activity) [Helicobacter pylori]; 0.0035 mM for maesaquinone diacetate (IC50: 0.0035 mM, noncompetitive inhibition with respect to shikimate and NADP+) [Helicobacter pylori]; 0.0039 mM for 3-(2-naphthyloxy)-4-oxo-2-(trifluoromethyl)-4H-chromen-7-yl 3-chlorobenzoate (IC50: 0.0039 mM, noncompetitive inhibition with respect to shikimate, competitive to NADP+) [Helicobacter pylori]; 0.0134 mM for butyl 2-([3-(2-naphthyloxy)4-oxo-2-(trifluoromethyl)4H-chromen-7-yl]oxy)propanoate (IC50: 0.0134 mM, noncompetitive inhibition with respect to shikimate, competitive to NADP+, potent antibacterial activity) [Helicobacter pylori]; 0.0154 mM for curcumin (IC50: 0.0154 mM, noncompetitive inhibition with respect to shikimate and NADP+) [Helicobacter pylori]
KM: 0.148 mM for shikimate (pH 8.0, 60°C, recombinant enzyme) [Helicobacter pylori]; 0.182 mM for NADP+ (pH 8.0, 60°C, recombinant enzyme) [Helicobacter pylori]; 2.9 mM for NAD+ (pH 8.0, 60°C, recombinant enzyme) [Helicobacter pylori]
kcat: 5.2 s-1 for NAD+ (pH 8.0, 60°C, recombinant enzyme) [Helicobacter pylori]; 7.1 s-1 for NADP+ (pH 8.0, 60°C, recombinant enzyme) [Helicobacter pylori]; 7.7 s-1 for shikimate (pH 8.0, 60°C, recombinant enzyme) [Helicobacter pylori]
Subunits: analysis of secondary structure [Helicobacter pylori]
pH optimum: 8-9 (oxidation reaction, recombinant His-tagged enzyme) [Helicobacter pylori]
pH range: pH profile of the oxidation reaction [Helicobacter pylori]
Temperature optimum: 60 °C (oxidation reaction, recombinant His-tagged enzyme) [Helicobacter pylori]
Temperature range: 20-80 °C [Helicobacter pylori]
Cloning: gene aroE, expression of His-tagged enzyme in Escherichia coli strain BL21(DE3) [Helicobacter pylori]
Purification: recombinant His-tagged enzyme from Escherichia coli strain BL21(DE3) by nickel affinity chromatography [Helicobacter pylori]
Names used: SDH [Helicobacter pylori]

Zhang, X.; Zhang, S.; Hao, F.; Lai, X.; Yu, H.; Huang, Y.; Wang, H. Expression, purification and properties of shikimate dehydrogenase from Mycobacterium tuberculosis (2005), J. Biochem. Mol. Biol., 38, 624-631.
Organisms: Mycobacterium tuberculosis
Protein: gene aroE
Natural substrates and products: shikimate + NADP+ <=> 3-dehydroshikimate + NADPH + H+
Cofactors: NADP+; NADPH
Activators (+): Nonidet P-40 (120-190% activity of AroE at 0.1-0.5%); Triton X-100 (120-190% activity at 0.1-0.5%)
Inhibitors (-): SDS (nearly complete inactivation of AroE at 0.02%)
KM: kinetic profile of the recombinant AroE, overview; 0.0295 mM for NADP+ (pH 9.0, 25°C); 0.063 mM for shikimate (pH 9.0, 25°C)
kcat: 399 s-1 for NADP+ (pH 9.0, 25°C); 399 s-1 for shikimate (pH 9.0, 25°C)
Specific activity: 826 µmol/min/mg (purified recombinant AroE)
Subunits: secondary structure analysis of ARoE, percentages for alpha-helix, beta-sheet, beta-turn, and random coil are 29.2%, 9.3%, 32.7%, and 28.8%, respectively, contains the highly conserved motif G-X-(N/S)-V-(T/S)-X-PX-K
pH optimum: 9-12
Temperature optimum: 63 °C
Thermal stability: 87 °C (purified recombinant AroE, half-life: 2 h)
Stability: the purified recombinant enzyme is stable to freezing
Storage: -70°C, purified recombinant enzyme, stable for several months; 4°C, purified recombinant enzyme, stable for 2 weeks
Cloning: gene aroE, expression of His-tagged AroE in Escherichia coli strain BL21(DE3)
Purification: recombinant His-tagged ARoE from Escherichia coli strain BL21(DE3) by nickel affinity chromatograohy
Names used: AroE; SD

Singh, S.; Korolev, S.; Koroleva, O.; Zarembinski, T.; Collart, F.; Joachimiak, A.; Christendat, D. Crystal structure of a novel shikimate dehydrogenase from Haemophilus influenzae (2005), J. Biol. Chem., 280, 17101-17108.
Organisms: Haemophilus influenzae
Protein: three paralogues: YdiB, AroE, and the shikimate dehydrogenase-like HI0607
Reaction and mechanism: shikimate + NADP+ = 3-dehydroshikimate + NADPH + H+ (conserved residues Asp103 and Lys67 are important for catalysis in all three paralogues, kinetic mechanism of paralogue HI0607 and substrate binding site)
Natural substrates and products: quinate + NADP+ <=> 3-dehydroquinate + NADPH + H+ (reversible activity of YdiB, no activity with paralogue HI0607); shikimate + NADP+ <=> 3-dehydroshikimate + NADPH + H+ (reversible activity of YdiB and AroE, paralogue HI0607 catalyzes the oxidative reaction with low activity)
Cofactors: NADP+ (cofactor binding site of paralogue HI0607); NADPH
Metals and ions: paralogue HI0607 is not affected by 5 mM of Zn2+, Ca2+, Mg2+, or Mn2+
Inhibitors (-): no inhibition of paralogue HI0607 by EDTA
Variants: D103X (site-directed mutagenesis of paralogue HI0607, inactive mutant); K67H (site-directed mutagenesis of paralogue HI0607, inactive mutant)
Subunits: dimer (recombinant paralogue HI0607, SDS-PAGE and gel filtration)
pH optimum: 7.5-9.8 (paralogue HI0607); 8.5 (assay at)
pH range: pH profile, paralogue HI0607
Temperature optimum: 30 °C (assay at)
Crystal structure: purified recombinant wild-type and selenomethionine-labeled paralogue HI0607, hanging drop vapour diffusion method, 0.001 ml protein solution containing 20 mg/ml protein mixed with equal volume of reservoir solution containing 0.1 M sodium acetate, pH 4.6, 2.0 M NaCl, and 10% v/v PEG 400, X-ray diffraction structure determination and analysis at 1.75 A resolution
Cloning: phylogenetic analysis of the three paralogues YdiB, AroE, and HI0607, DNA and amino acid sequence determination and analysis of paralogue HI0607, expression of wild-type paralogue HI0607 in Escherichia coli strain BL21(DE3) and of selenomethionine-labeled enzyme in strain B834(DE3)
Names used: AroE; HI0607

Fonseca, I.O.; Magalhaes, M.L.; Oliveira, J.S.; Silva, R.G.; Mendes, M.A.; Palma, M.S.; Santos, D.S.; Basso, L.A. Functional shikimate dehydrogenase from Mycobacterium tuberculosis H37Rv: purification and characterization (2006), Protein Expr. Purif., 46, 429-437.
Organisms: Mycobacterium tuberculosis, Mycobacterium tuberculosis H37Rv
Protein: aroE (A5U5Q2) (gene aroE) [Mycobacterium tuberculosis, Mycobacterium tuberculosis H37Rv]
Substrates and products: shikimate + NADP+ -> 3-dehydroshikimate + NADPH + H+ [Mycobacterium tuberculosis, Mycobacterium tuberculosis H37Rv]
Cofactors: NADP+ [Mycobacterium tuberculosis]
KM: steady-state kinetics of recombinant AroE [Mycobacterium tuberculosis]; 0.01 mM for NADPH (pH 7.0, 25°C, recombinant AroE) [Mycobacterium tuberculosis]; 0.022 mM for NADP+ (pH 7.0, 25°C, recombinant AroE) [Mycobacterium tuberculosis]; 0.031 mM for 3-dehydroshikimate (pH 7.0, 25°C, recombinant AroE) [Mycobacterium tuberculosis]; 0.05 mM for shikimate (pH 7.0, 25°C, recombinant AroE) [Mycobacterium tuberculosis]
kcat: 5.9 s-1 for NADP+ (pH 7.0, 25°C, recombinant AroE) [Mycobacterium tuberculosis]; 8.2 s-1 for shikimate (pH 7.0, 25°C, recombinant AroE) [Mycobacterium tuberculosis]; 45 s-1 for NADPH (pH 7.0, 25°C, recombinant AroE) [Mycobacterium tuberculosis]; 49 s-1 for 3-dehydroshikimate (pH 7.0, 25°C, recombinant AroE) [Mycobacterium tuberculosis]
Specific activity: 3.9 µmol/min/mg (purified recombinant AroE) [Mycobacterium tuberculosis]
Subunits: dimer (2 * 54150, recombinant AroE, mass spectrometry) [Mycobacterium tuberculosis]; monomer (1 * 27000, recombinant AroE, SDS-PAGE, 1 * 27076, recombinant AroE, mass spectrometry) [Mycobacterium tuberculosis]
Molecular weight: 27000 Da (1 * 27000, recombinant AroE, SDS-PAGE, 1 * 27076, recombinant AroE, mass spectrometry) [Mycobacterium tuberculosis]; 27076 Da (1 * 27000, recombinant AroE, SDS-PAGE, 1 * 27076, recombinant AroE, mass spectrometry) [Mycobacterium tuberculosis]; 27080 Da (recombinant AroE, mass spectrometry) [Mycobacterium tuberculosis]; 54150 Da (recombinant AroE, mass spectrometry) [Mycobacterium tuberculosis]; 58370 Da (recombinant AroE, gel filtration) [Mycobacterium tuberculosis]
pH optimum: 7 (assay at) [Mycobacterium tuberculosis]
Temperature optimum: 25 °C (assay at) [Mycobacterium tuberculosis]
Thermal stability: 37 °C (purified recombinant AroE, stable for at least 1 h) [Mycobacterium tuberculosis]; 55 °C (purified recombinant AroE, 20% remaining activity after 1 h) [Mycobacterium tuberculosis]
Cloning: gene aroE, DNA and amino acid sequence determination, functional expression as soluble enzyme in Escherichia coli strain BL21(DE3) [Mycobacterium tuberculosis]
Purification: recombinant soluble enzyme 8.5fold from Escherichia coli strain BL21(DE3) by ion exchange and hydrophobic interaction chromatography, gel filtration, and again ion exchange chromatography, to homogeneity [Mycobacterium tuberculosis]
Names used: AroE [Mycobacterium tuberculosis]; SD [Mycobacterium tuberculosis]